Organism: Homo sapiens
Category: Metabolite Pathway / Drug Action

## Summary
Phenindamine is an H1-antihistamine. H1-antihistamines interfere with the agonist action of histamine at the H1 receptor and are administered to attenuate inflammatory process in order to treat conditions such as allergic rhinitis, allergic conjunctivitis, and urticaria. H1-antihistamines act on H1 receptors in T-cells to inhibit the immune response, in blood vessels to constrict dilated blood vessels, and in smooth muscles of lungs and intestines to relax those muscles. Allergies causes blood vessel dilation which causes swelling (edema) and fluid leakage. Phenindamine inhibits the H1 histamine receptor on blood vessel endothelial cells. This normally activates the Gq signalling cascade which activates phospholipase C which catalyzes the production of Inositol 1,4,5-trisphosphate (IP3) and Diacylglycerol (DAG). Because of the inhibition, IP3 doesn't activate the release of calcium from the sarcoplasmic reticulum, and DAG doesn't activate the release of calcium into the cytosol of the endothelial cell. This causes a low concentration of calcium in the cytosol, and it, therefore, cannot bind to calmodulin. Calcium bound calmodulin is required for the activation of the calmodulin-binding domain of nitric oxide synthase. The inhibition of nitric oxide synthesis prevents the activation of myosin light chain phosphatase. This causes an accumulation of myosin light chain-phosphate which causes the muscle to contract and the blood vessel to constrict, decreasing the swelling and fluid leakage from the blood vessels caused by allergens.

## Proteins
Protein kinase C alpha type (PRKCA, P17252); Histamine H1 receptor (HRH1, P35367); Nitric oxide synthase, endothelial (NOS3, P29474); Voltage-dependent P/Q-type calcium channel subunit alpha-1A (CACNA1A, O00555); Voltage-dependent L-type calcium channel subunit beta-1 (CACNB1, Q02641); Voltage-dependent calcium channel subunit alpha-2/delta-2 (CACNA2D2, Q9NY47); Inositol 1,4,5-trisphosphate receptor type 1 (ITPR1, Q14643); Myosin light chain 3 (MYL3, P08590); Calmodulin-1 (CALM1, P0DP23); Myosin light chain kinase, smooth muscle (MYLK, Q15746); Phospholipase; Calmodulin

## Genes in the diagram
GNAQ, PLCB1, PPP1CB

## Compounds and other labels in the diagram
Activation; Calcium; Citrulline; diacylglycerol; FAD; Flavin Mononucleotide; Histamine; Hydrogen Ion; Inhibition; Inositol 1,4,5-trisphosphate; L-Arginine; Magnesium; Manganese; NADP; NADPH; Nitric oxide; Oxygen; Phenindamine; Phosphatidylinositol 4,5-bisphosphate; Protein; Tetrahydrobiopterin; Water

## References
PMID 22035879, PMID 7913608, PMID 2174351, PMID 11752352, PMID 2890562, PMID 6701456, PMID 6387510, PMID 1678430, PMID 6449094, PMID 29126136, PMID 6385987, PMID 7925473, PMID 12508121, PMID 3417683, PMID 3357795, PMID 2789520, PMID 11118617

Pathway: Phenindamine H1-Antihistamine Blood Vessel Constriction Action Pathway (SMP0174998, PW176685)